# Ferrochelatase (hemH, PA4655); also called Heme synthase, Protoheme ferro-lyase

Organism: Pseudomonas aeruginosa PAO1
Location: Cytoplasm
General function: Involved in ferrochelatase activity
Specific function: Catalyzes the ferrous insertion into protoporphyrin IX

## Metabolites
Fe2+; ferroheme b; Heme; Hydrogen ion; Iron; Protoporphyrin IX

## Gene Ontology
Function: catalytic activity; ferrochelatase activity; lyase activity
Process: heme biosynthetic process; metabolic process; nitrogen compound metabolic process; porphyrin biosynthetic process; porphyrin metabolic process; tetrapyrrole metabolic process